A lipid-related gene of Homo sapiens (LIPID MAPS Proteome Database).

Similarity: Contains 1 PI-PLC X-box domain. {ECO
GO function: phosphoric diester hydrolase activity (IEA); signal transducer activity (IEA)
GO process: lipid catabolic process (IEA)
Domains: PLC-like phosphodiesterase, TIM beta/alpha-barrel domain; Phospholipase C, phosphatidylinositol-specific , X domain

Name of this entry: PLCXD2, phosphatidylinositol-specific phospholipase C, X domain containing 2 (Homo sapiens).